Organism: Arabidopsis thaliana
Assembly: Heterotetramer

Components:
1. jasmonates (CHEBI:24937), 1 copy
2. zinc(2+) (CHEBI:29105), 3 copies
3. COI1 (Coronatine-insensitive protein 1, UniProt O04197), 1 copy
4. ASK7 (SKP1-like protein 7, UniProt Q9LSY0), 1 copy
5. RBX1B (RING-box protein 1b, UniProt Q9M2B0), 1 copy
6. CUL2 (Cullin-2, UniProt Q9SRZ0), 1 copy

EC: 2.3.2.27
Evidence: biological system reconstruction evidence based on inference from background scientific knowledge used in manual assertion (ECO:0005547)
References: PMID 21554755, PMID 20927106

Complex: SCF(COI1) ubiquitin ligase complex, variant CUL2-RBX1B-ASK7
Complex Portal accession: CPX-1498
Also called: CRL1 complex; Cullin-RING Ligase 1 complex; Cullin-RING ubiquitin Ligase 1 complex; Cullin-Really Interesting New Gene E3 Ligase 1; Cullin-RING E3 ubiquitin ligase 1; SCF-COI1 ubiquitin-ligase complex

SCF(COI1) is a member of the SCF (Skp1-Cullin-F-box) E3 ubiquitin ligase family, which catalyse the last step of ubiquitination cascade, promoting transfer of ubiquitin from an E2 enzyme to form a covalent bond with a substrate lysine. It perceives jasmonate signal and degrades Jasmonate ZIM Domain (JAZ) proteins, which repress the transcription factor MYC2 (Q39204) that binds to cis-acting elements of jasmonate response genes.

Properties: CUL2 is rigid and elongated and functions as a scaffold in the complex. ASK7 binds to the N-terminal Cullin repeat region 1 of CUL2 (CR1) and acts as an adapter recruiting the F-box protein COI1 which binds jasmonate and the substrate JAZ proteins. RBX1B binds to the C-terminal cullin-homology domain of CUL2 (CH) and recruits the E2 enzyme. N-terminal tri-helical F-box motif of COI1 binds to ASK7 via its C-terminal horseshoe-shaped solenoid domain formed by 18 tandem leucine-rich repeats (LRR). The top surface of the COI1 LRR domain has three long intra-repeat loops (loop-2, loop-12 and loop-14) that are involved in hormone and polypeptide substrate binding. The short Glu200-Val220 sequence of JAZ family protein TIFY10A (Q9LMA8) functions as the JAZ1 degron. Inositol pentakisphosphate functions as a cofactor of COI1 and potentiates jasmonate perception by the complex.

Gene Ontology: SCF ubiquitin ligase complex (GO:0019005); jasmonic acid mediated signaling pathway (GO:0009867); response to jasmonic acid (GO:0009753)